Organism: Geobacter metallireducens (strain ATCC 53774 / DSM 7210 / GS-15)

Sub-pathway: lipid IV(A) from (3R)-3-hydroxytetradecanoyl-[acyl-carrier-protein] and UDP-N-acetyl-alpha-D-glucosamine
Step 6 of 6: Tetraacyldisaccharide 4'-kinase, gene lpxK (Gmet_2347), UniProt Q39T52, EC 2.7.1.130
  a lipid A disaccharide + ATP = a lipid IVA + ADP + H(+) [RHEA:67840]
  Function: Transfers the gamma-phosphate of ATP to the 4'-position of a tetraacyldisaccharide 1-phosphate intermediate (termed DS-1-P) to form tetraacyldisaccharide 1,4'-bis-phosphate (lipid IVA).
  Evidence for the pathway: by sequence model

Pathway: lipid IV(A) biosynthesis (glycolipid biosynthesis) in Geobacter metallireducens (strain ATCC 53774 / DSM 7210 / GS-15).
